6-methoxy-8-((2-furanylmethyl)amino)-4-methyl-5-(3-trifluoromethylphenyloxy)quinoline
Rattus norvegicus, Comparative Toxicogenomics Database, MeSH C585813

Interactions in context:
- 6-methoxy-8-((2-furanylmethyl)amino)-4-methyl-5-(3-trifluoromethylphenyloxy)quinoline inhibits the reaction [Benzo(a)pyrene results in decreased expression of GJA1 protein] (PMID 31568845)
